Phospholipid Metabolism in Saccharomyces cerevisiae
Subsystem of Szappanos2011_GeneticInteractionNetwork_YeastMetabolism (BioModels MODEL1107190000), a genome-scale metabolic model of Saccharomyces cerevisiae. It holds 8 reactions and 7 genes.

1. phospholipase B phosphatidylinositol yeast specific extracellular (PLBP1I_SCe)
   H2O + 0.005 phosphatidyl 1D myo inositol yeast specific -> 0.02 Decanoate n C100 + 0.06 Dodecanoate n C120 + 0.5 sn Glycero 3 phospho 1 inositol + H + 0.27 Hexadecanoate n C160 + 0.17 Hexadecenoate n C161 + 0.05 octadecanoate n C180 + 0.24 octadecenoate n C181 + 0.09 octadecadienoate n C182 + 0.1 tetradecanoate n C140  (extra_organism)
   Genes: PLB1 or PLB2 or PLB3

2. phospholipase B phosphatidylcholine yeast specific (PLBPC_SC)
   H2O + 0.005 Phosphatidylcholine yeast specific -> 0.02 Decanoate n C100 + 0.06 Dodecanoate n C120 + 0.5 sn Glycero 3 phosphocholine + H + 0.27 Hexadecanoate n C160 + 0.17 Hexadecenoate n C161 + 0.05 octadecanoate n C180 + 0.24 octadecenoate n C181 + 0.09 octadecadienoate n C182 + 0.1 tetradecanoate n C140  (cytosol)
   Genes: NTE1

3. phospholipase B phosphatidylcholine yeast specific extracellular (PLBPC_SCe)
   H2O + 0.005 Phosphatidylcholine yeast specific -> 0.02 Decanoate n C100 + 0.06 Dodecanoate n C120 + 0.5 sn Glycero 3 phosphocholine + H + 0.27 Hexadecanoate n C160 + 0.17 Hexadecenoate n C161 + 0.05 octadecanoate n C180 + 0.24 octadecenoate n C181 + 0.09 octadecadienoate n C182 + 0.1 tetradecanoate n C140  (extra_organism)
   Genes: PLB2 or PLB1

4. phospholipase D yeast specific (PLD_SC)
   H2O + 0.01 Phosphatidylcholine yeast specific -> Choline + H + 0.01 Phosphatidate yeast specific  (cytosol)
   Genes: SPO14

5. 5 diphosphoinositol 1 2 3 4 6 pentakisphosphate diphosphohydrolase (PMI12346PH), EC 3.6.1.52
   H2O + 5 Diphosphoinositol pentakisphosphate -> H + myo Inositol hexakisphosphate + Phosphate  (cytosol)
   Genes: DDP1

6. 5 diphosphoinositol 1 2 3 4 6 pentakisphosphate synthase (PMI12346PS), EC 2.7.4.21
   ATP + myo Inositol hexakisphosphate -> ADP + 5 Diphosphoinositol pentakisphosphate  (cytosol)
   Genes: KCS1

7. diphosphoinositol 1 3 4 6 tetrakisphosphate diphosphohydrolase (PMI1346PH)
   H2O + Diphosphoinositol tetrakisphosphate -> H + 1D myo Inositol 1 3 4 5 6 pentakisphosphate + Phosphate  (cytosol)
   Genes: DDP1

8. diphosphoinositol 1 3 4 6 tetrakisphosphate synthase (PMI1346PS)
   ATP + 1D myo Inositol 1 3 4 5 6 pentakisphosphate -> ADP + Diphosphoinositol tetrakisphosphate  (cytosol)
   Genes: KCS1

Genes: PLB1, PLB2, PLB3, NTE1, SPO14, DDP1, KCS1